Rac 1 Cell Motility Signaling Pathway (SMP0063795, PW064787)

Organism: Homo sapiens
Category: Protein Pathway / Cytoskeletal Signaling; Growth Factor; Kinase Signaling; Cellular Response

Description
Rac1 is signaling protein part of the Rho GTPase family it is involved in cell motility, cell growth and cytoskeletal reorganization. Rac1 activity is regulated by guanine nucleotide exchange factors (GEFs). GEFs cause the release of GDP, allowing GDP to bind and Rac1 to become activated. GTPase-activated proteins (GAPs) down regulate the activity of GEFs be stimulating the inactivation via binding of GDP to Rac1. Active Rac1 stimulates proteins (ie. Wiskott–Aldrich syndrome) leading to actin polymerization. Actin polymerization is also regulated by cofilin. PAK proteins are critical effectors to cytoskeleton reorganization. PAK1 phosphorylates and activates LIM kinase. LIM kinase then phosphorylates cofilin, inactivating it leading to reduced actin filament severing and depolymerization, therby increasing polymerized actin. Rac1 stimulates lamellipodia and filopodia formation which are involved in cell movement and sensing the environment. It is proposed that PAK1 is involved in the phosphorylation of myosin light chain affecting myosin light chain phosphorylation.

Proteins
Myosin light chain kinase, smooth muscle (MYLK, Q15746); Wiskott-Aldrich syndrome protein family member 1 (WASF1, Q92558); Protein phosphatase 1 regulatory subunit 12B (PPP1R12B, O60237); Adenylyl cyclase-associated protein 1 (CAP1, Q01518); Cofilin-1 (CFL1, P23528); G1/S-specific cyclin-D3 (CCND3, P30281); Ribosomal protein S6 kinase beta-1 (RPS6KB1, P23443); Proliferating cell nuclear antigen (PCNA, P12004); Arfaptin-2 (ARFIP2, P53365); Mitogen-activated protein kinase kinase kinase 1 (MAP3K1, Q13233); Ras-related C3 botulinum toxin substrate 1 (RAC1, P63000); Phospholipase D1 (PLD1, Q13393); Cyclin-dependent kinase inhibitor 1 (CDKN1A, P38936); Actin, cytoplasmic 1 (ACTB, P60709); Myosin regulatory light chain 2, ventricular/cardiac muscle isoform (MYL2, P10916); Serine/threonine-protein kinase PAK 1 (PAK1, Q13153); Guanine nucleotide exchange factor VAV3 (VAV3, Q9UKW4); RalA-binding protein 1 (RALBP1, Q15311); PI3K; G1/S-specific cyclin-D1 (CCND1, P24385); Cell division protein kinase 5 (CDK5, Q00535); Alpha-type platelet-derived growth factor receptor (PDGFRA, P16234); LIM domain kinase 1 (LIMK1, P53667)

Regulation
PI3K activates (+) Ras-related C3 botulinum toxin substrate 1 (RAC1)
Ras-related C3 botulinum toxin substrate 1 (RAC1) activates (+) Serine/threonine-protein kinase PAK 1 (PAK1)
LIM domain kinase 1 (LIMK1) activates (+) Cofilin-actin-CAP1 complex (ACTB, CAP1, CFL1)
Serine/threonine-protein kinase PAK 1 (PAK1) activates (+) LIM domain kinase 1 (LIMK1)
Ras-related C3 botulinum toxin substrate 1 (RAC1) activates (+) Cell cycle kinase complex CDK5 (CCND3, CCND1, CDKN1A, CDK5, PCNA)
Myosin light chain kinase, smooth muscle (MYLK) activates (+) Myosin regulatory light chain 2, ventricular/cardiac muscle isoform (MYL2)
Cell cycle kinase complex CDK5 (CCND3, CCND1, CDKN1A, CDK5, PCNA) inhibits (-) Serine/threonine-protein kinase PAK 1 (PAK1)
Ras-related C3 botulinum toxin substrate 1 (RAC1) activates (+) Phospholipase D1 (PLD1)
Ras-related C3 botulinum toxin substrate 1 (RAC1) activates (+) Arfaptin-2 (ARFIP2)
Ras-related C3 botulinum toxin substrate 1 (RAC1) activates (+) 70 kDa ribosomal protein S6 kinase
Ras-related C3 botulinum toxin substrate 1 (RAC1) activates (+) Wiskott-Aldrich syndrome protein family member 1 (WASF1)
Protein phosphatase 1 regulatory subunit 12B (PPP1R12B) activates (+) Myosin regulatory light chain 2, ventricular/cardiac muscle isoform (MYL2)
Ras-related C3 botulinum toxin substrate 1 (RAC1) activates (+) Mitogen-activated protein kinase kinase kinase 1 (MAP3K1) with phosphate
RalA-binding protein 1 (RALBP1) activates (+) Ras-related C3 botulinum toxin substrate 1 (RAC1)
Guanine nucleotide exchange factor VAV3 (VAV3) activates (+) Ras-related C3 botulinum toxin substrate 1 (RAC1)
Inhibition (-): RHO Subpathway
Platelet-derived growth factor receptor alpha activates (+) PI3K

Linked pathways
RHO Subpathway

References
PMID 16949823, PMID 8805275, PMID 10092231, PMID 8586421, PMID 2544881, PMID 2536956, PMID 9705494, PMID 10523675, PMID 14702039, PMID 2674130, PMID 2108320, PMID 11062023, PMID 9774440, PMID 10995762, PMID 8183554